Organism: Homo sapiens

Regulation collected from pathway and interaction resources:
1. TERF2 (Telomeric repeat-binding factor 2) inhibits [this gene product] [BioGRID, DIP, HINT, HPRD, IntAct, Lit-BM-17, REACH, SPIKE, Wang; PMID 10850490, 23086976, 16880378, 19287395, 21217703, 14565979, 15100233, 15316005, 15383534, 19164295, 19651898, 21829167, 26496610, 26748096, 27214791, 35271311, 21044950, 10888888, 23307557, 26450775, 28082411, 31476350, 17145710]
2. RPS6KA1 (Ribosomal protein S6 kinase alpha-1) acts on [this gene product] [PhosphoSite; PMID 31045573, 31476350]
3. ATM (Serine-protein kinase ATM) acts on [this gene product] [SPIKE; PMID 17525332]
4. CDK2 (Cyclin-dependent kinase 2) acts on [this gene product] [HPRD, NetworKIN, PhosphoSite, iPTMnet, phosphoELM; PMID 17570479]
5. NSMCE2 (E3 SUMO-protein ligase NSE2) activates [this gene product] [SPIKE; PMID 19308705]
6. Signalling regulators without a cited paper, each activates [this gene product]: BUB1, TYK2 [Wang]; CAMK2A, DOCK4, PRKCI, PRKD3, RAPGEF5, RAPGEF6, RASGRF2, RASGRP1, RASGRP2, SIPA1L1, SIPA1L2 [KEGG]; DYRK3 [PhosphoNetworks, Wang]; RAPGEF1, RAPGEF3, RASGRP3 [Cui2007, KEGG, Wang]; RAPGEF2 [Cui2007, Wang]
7. Signalling regulators without a cited paper, each inhibits (majority of sources) or activates [this gene product]: PRKACA, RAP1GAP, SIPA1 [Cui2007, KEGG, Wang]
8. Signalling regulators without a cited paper, each inhibits [this gene product]: TSC2 [Cui2007, Wang]
9. Phosphorylation at Ser203 by CDK2 [HPRD, PhosphoSite, phosphoELM]
10. Phosphorylation at Ser205 by RPS6KA1 [PhosphoSite]
11. Binding partners, no direction known: AP2B1 [HPRD, SPIKE; PMID 16189514]; POT1 [HINT, SPIKE; PMID 15383534, 16880378, 26496610, 33961781, 17145710]; RAD50 [HPRD, SPIKE; PMID 15100233, 17145710]; TINF2 [HINT, SPIKE; PMID 15383534, 16880378, 19287395, 26496610, 33961781, 17145710]; XRCC5 [HINT, HPRD, SPIKE; PMID 15100233, 15383534, 17145710]; XRCC6 [HINT, IntAct, Lit-BM-17, SPIKE; PMID 15383534, 26496610, 21044950, 15100233, 17145710]

Intercellular roles and location: intracellular

Target: TERF2IP
Identifier: Q9NYB0
Protein name: Telomeric repeat-binding factor 2-interacting protein 1